demethoxycurcumin
Rattus norvegicus, Comparative Toxicogenomics Database, MeSH C050229

Demethoxycurcumin results in decreased activity of protein:
- Ache (PMID 18930076)
- Cyp19a1 (PMID 39746524)

Demethoxycurcumin results in increased expression of protein:
- Pecam1 (PMID 17960570)

Interactions in context:
- demethoxycurcumin inhibits the reaction [Lipopolysaccharides results in increased expression of NOS2 mRNA] (PMID 18838107)
- demethoxycurcumin inhibits the reaction [Lipopolysaccharides results in increased expression of TNF mRNA] (PMID 18838107)
- demethoxycurcumin inhibits the reaction [Lipopolysaccharides results in increased expression of TNF protein] (PMID 18838107)
